One subsystem of Published model iSS724, a genome-scale metabolic model of an organism that the file does not name: 3 reactions.
The model file names no subsystems; reactions are grouped by the subsystem or pathway that their identifiers have in BiGG, VMH, KEGG or MetaCyc, so a group may be only a fragment of its pathway.

1. Formimidoyltransferase cyclodeaminase reversible, EC 4.3.1.4
   FMGLU + THF <-> FTHF + GLU  (cytoplasm)

2. FTHFL
   FOUR + THF + ATP C10H12N5O13P3 <-> ADP + FTHF + PI  (cytoplasm)

3. Folylpolyglutamate synthetase
   GLU + ATP C10H12N5O13P3 <-> ADP + PI  (cytoplasm)

Subsystem: Folate Metabolism